Organism: Mus musculus

Receptors in cell-cell communication lists:
- Ifnar1 (Interferon alpha/beta receptor 1): listed by ConnectomeDB2025, NicheNet v1, OmniPath ligrecextra; inferred from the human pair; stimulation; PMID 30171073, 23331499, 22410872, 17208301
- Ifnar2 (Interferon alpha/beta receptor 2): listed by ConnectomeDB2025, NicheNet v1, OmniPath ligrecextra; inferred from the human pair; stimulation; PMID 30171073, 23331499, 22410872, 17208301
- Ifnar1+Ifnar2: listed by CellChatDB v2, LIANA mouse consensus; IFN-I signalling; secreted signaling; KEGG: mmu04060

Ligand: Ifnk
Protein name: Interferon kappa